A drug group

Class:
- Antiviral
- DG01937  Anti-cytomegalovirus agent

Name of this drug group: Cidofovir
KEGG drug group DG00648

Members:
- C06909  Cidofovir
- D00273  Cidofovir (USAN/INN)  <US>

Comment:
- ATC code: J05AB12
